Reaction: [lipoyl-carrier protein E2]-L-lysine:octanoate ligase (AMP-forming)
KEGG reaction R12429

[Equation]
ATP + Octanoic acid + Lipoyl-carrier protein E2 <=> [Lipoyl-carrier protein E2]-N6-octanoyl-L-lysine + AMP + Diphosphate

[Compounds]
  ATP (C00002, C10H16N5O13P3)
  Diphosphate (C00013, H4P2O7)
  AMP (C00020, C10H14N5O7P)
  Octanoic acid (C06423, C8H16O2)
  Lipoyl-carrier protein E2 (C22158, NH2R)
  [Lipoyl-carrier protein E2]-N6-octanoyl-L-lysine (C22160, C8H16NOR)

[Pathways]
  Lipoic acid metabolism (map00785)
  Metabolic pathways (map01100)
  Biosynthesis of cofactors (map01240)

[Enzymes]
  lipoate---protein ligase (EC 6.3.1.20)

[Orthologs]
  lipoate---protein ligase (lplA, lplJ, K03800): E. coli lplA
